Recent Advances in Anti-Metastatic Approaches of Herbal Medicines in 5 Major Cancers: From Traditional Medicine to Modern Drug Discovery
Recent Advances in Anti-Metastatic Approaches of Herbal Medicines in 5 Major Cancers: From Traditional Medicine to Modern Drug Discovery. Jinkyung Park, et al. Antioxidants (Basel). 2021 Apr;10(4):527. PMC8065873, F1

Schematic diagram of anti-metastatic mechanisms of herbal medicine in lung cancer: Herbal medicine can suppress angiogenesis, metastasis and proliferation by inactivating sequential cascades below such as epithelial mesenchymal transition (EMT) and matrix metallopeptidases (MMPs). Vascular endothelial growth factor A (VEGFA) and VEGF receptor 2 (VEGFR2) signaling activate the downstream pathways such as phospholipase C gamma (PLCγ), focal adhesion kinase (FAK), Src and protein kinase B (AKT). Cyclooxygenase 2 (COX2) and prostaglandin E2 (PGE-2) can also activate AKT, which generally begins from phosphoinositide-3-kinase (PI3K). This activates nuclear factor kappa B cells (NF-κB) affecting MMPs and EMT processes, which are the basic steps for metastasis. In the process of EMT, Snail activates zinc finger E-box-binding homeobox-1 (ZEB-1), vimentin, N-cadherin, while down-regulating epithelial cadherin (E-cadherin). On the other hand, ERK/p38/MAPK pathway which is activated from various factors such as C-X-C chemokine receptor type 4 (CXCR4), cluster of differentiation 31 (CD31), electron transport chain (ETC), also induces MMPs. Furthermore, natural antioxidants can affect reactive oxygen species (ROS)-induced cascades, promoting apoptosis, cell cycle arrest and some metastatic changes. As a reaction to DNA damage from oxidative stress, poly (ADP-ribose) polymerase 1 (PARP1) is cleaved and regulates the stability of p53. DNA damage by ROS also mediates ataxia telangiectasia mutated (ATM)/ATM and Rad3-related (ATR)-p53 signaling pathway. P53 affects B-cell lymphoma (Bcl) and Bcl-2 associated X protein (Bax) which leads to caspase 3/9 cleavage for apoptosis. Additionally, p53 activates p21 expression which is highly related to cell cycle arrest, especially G1 phase. P53/miR34a axis is proposed to induce cell cycle arrest and suppress some of the EMT process. Herbal medicine can also stimulate T cell apoptosis and suppress Tregs immune function by inhibiting indoleamine-2,3-dioxygenase (IDO) expression. Abbreviation: ACEE, Antrodia cinnamomea ethanol extract; EBGF, ethanol extract of baked Gardeniae Fructus; OS, Ocimum sanctum; VYE, Viola Yedoensis extract; BSF, BushenShugan Formula; FLP, Fei-Liu-Ping; FZKA, Fuzheng Kang-Ai; JFA, Jinfu’an; QD, Qingzaojiufei decoction; XJR, Xiaoai Jiedu Recipe; XJD, Xiaoji decoction.

Text mining of the figure suggests these Homo sapiens genes: VEGFA, VEGFC, CXCR4, SRC, KYNU, CDC42, H2AX, STAT3, PCNA, MTOR, BAX, MIR34A, SP1, CDK2, DNMT1, ZEB1, CDH1
